Causal activity model. Organism: Mus musculus.

1. activity of Mllt11 [PMID 36131367]
   is causally upstream of or within step 2 (neuroblast migration) [PMID 36131367]

2. neuroblast migration
   occurs in: retina [PMID 36131367]

3. activity of Mllt11 [PMID 36131367]
   is causally upstream of or within step 4 (ganglion development) [PMID 36131367]

4. ganglion development
   occurs in: retina [PMID 36131367]

5. activity of Mllt11 [PMID 36131367]
   is causally upstream of or within retina morphogenesis in camera-type eye [PMID 36131367]

6. activity of Mllt11 [PMID 36131367]
   is causally upstream of or within step 7 (cell migration) [PMID 36131367]

7. cell migration
   occurs in: amacrine cell [PMID 36131367]

Gene products: Mllt11

Model: Mllt11 mouse PMID:36131367